EC 2.3.1.147: glycerophospholipid arachidonoyl-transferase (CoA-independent)

Reaction catalysed:
- a 1-alkyl-2-(5Z,8Z,11Z,14Z)-eicosatetraenoyl-sn-glycero-3-phosphocholine + a 1-O-alkyl-sn-glycero-3-phosphoethanolamine = a 1-O-alkyl-2-(5Z,8Z,11Z,14Z)-eicosatetraenoyl-sn-glycero-3-phosphoethanolamine + a 1-O-alkyl-sn-glycero-3-phosphocholine
Comments:
- Catalyzes the transfer of arachidonate and other polyenoic fatty acids from intact choline or ethanolamine-containing glycerophospholipids to the sn-2 position of a lyso-glycerophospholipid.
- The organyl group on sn-1 of the donor or acceptor molecule can be alkyl, acyl or alk-1-enyl.
- The term 'radyl' has sometimes been used to refer to such substituting groups.
- Differs from EC 2.3.1.148 in not requiring CoA and in its specificity for poly-unsaturated acyl groups.
Class: Transferases (EC 2.-.-.-) > Acyltransferases (EC 2.3.-.-) > Transferring groups other than amino-acyl groups (EC 2.3.1.-)
Rhea reactions: a 1-alkyl-2-(5Z,8Z,11Z,14Z)-eicosatetraenoyl-sn-glycero-3-phosphocholine + a 1-O-alkyl-sn-glycero-3-phosphoethanolamine = a 1-O-alkyl-2-(5Z,8Z,11Z,14Z)-eicosatetraenoyl-sn-glycero-3-phosphoethanolamine + a 1-O-alkyl-sn-glycero-3-phosphocholine (RHEA:15409)
